# trehalose PTS permease

Organism: Escherichia coli K-12

## Subunits
PTS system trehalose-specific EIIBC component (treB, UniProt P36672), 2 copies, EC 2.7.1.69. Involved in protein-N(PI)-phosphohistidine-sugar phosphotransferase activity. The phosphoenolpyruvate-dependent sugar phosphotransferase system (sugar PTS), a major carbohydrate active -transport system, catalyzes the phosphorylation of incoming sugar substrates concomitantly with their translocation across the cell membrane. This system is involved in trehalose transport.
Glucose-specific phosphotransferase enzyme IIA component (crr, UniProt P69783), EC 2.7.1.-. Involved in sugar:hydrogen symporter activity. The phosphoenolpyruvate-dependent sugar phosphotransferase system (sugar PTS), a major carbohydrate active -transport system, catalyzes the phosphorylation of incoming sugar substrates concomitantly with their translocation across the cell membrane. This system is involved in glucose transport.

## Transport
α,α-trehalose [Periplasmic Space] + HPr - phosphorylated [Cytosol] => Trehalose 6-phosphate [Cytosol] + HPr [Cytosol]; enzyme in Inner Membrane
α,α-trehalose [Periplasmic Space] + HPr - phosphorylated [Cytosol] => α,α-Trehalose 6-phosphate [Cytosol] + HPr [Cytosol]; enzyme in Inner Membrane